Regulon: NimR regulon
Organism: Mannheimia succiniciproducens MBEL55E
Source: RegPrecise 3
Regulator type: Transcription factor
Regulation mode: activator
Size: 7 genes in 2 operons
Method: comparative genomics reconstruction; positions are relative to the first gene's start codon
Biological process: Nickel homeostasis
Effector: Nickel ion, (Ni2+)
Regulator family: MerR
Regulator locus tag: MS0468
Regulog: NimR - Pasteurellales

Regulated operons:
- smtA-nikA-nikB-nikC-nikD-nikE. Site: ACCCTGAAGTTACTTCATAGT at -60 (score 6.7). Genes: smtA (MS0467): ubiE/COQ5 methyltransferase; nikA (MS0466): Nickel ABC transporter, periplasmic nickel-binding protein NikA (TC 3.A.1.5.3); nikB (MS0465): Nickel transport system permease protein NikB (TC 3.A.1.5.3); nikC (MS0464): Nickel transport system permease protein NikC (TC 3.A.1.5.3); nikD (MS0463): Nickel transport ATP-binding protein NikD (TC 3.A.1.5.3); nikE (MS0462): Nickel transport ATP-binding protein NikE (TC 3.A.1.5.3).
- nimR. Site: ACTATGAAGTAACTTCAGGGT at -55 (score 6.7). Genes: nimR (MS0468): Nickel-responsive transcriptional regulator, MerR family.
